Pregnanediol
KEGG compound C05484
Also called: 5beta-Pregnane-3alpha,20alpha-diol; Pregnandiol; Diol

[Properties]
  Formula: C21H36O2
  Exact mass: 320.2715
  Mol weight: 320.51

[Reactions]
  Pregnanediol + NAD+ <=> Pregnanolone + NADH + H+ (R04847, EC 1.1.1.53)

[Pathways]
  Steroid hormone biosynthesis (map00140)
  Metabolic pathways (map01100)

[Classification]
  Lipids > ST  Sterol lipids > ST02 Steroids > ST0203 C21 steroids (gluco/mineralocorticoids, progestogins) and derivatives

[Comment]
  Same as: D00189

[Cross-references]
  CAS: 80-92-2
  PubChem: 7844
  LIPIDMAPS: LMST02030202
  NIKKAJI: J4.884D
